Reactions and enzymes of one metabolic pathway
- 5-hydroxydodecatetraenal polyketide synthase (EC 2.3.1.281): 6 malonyl-CoA + 5 NADPH + NADH + 6 H+ = (2E,5S,6E,8E,10E)-5-hydroxydodeca-2,6,8,10-tetraenal + 6 CoA + 5 NADP+ + NAD+ + 6 CO2 + 4 H2O
   note: natural substrates
   ids: MetaCyc RXN-18628; BRENDA BR52683
- 5-hydroxydodecatetraenal 1-aminotransferase (EC 2.6.1.115): (2E,5S,6E,8E,10E)-1-aminododeca-2,6,8,10-tetraen-5-ol + pyruvate = (2E,5S,6E,8E,10E)-5-hydroxydodeca-2,6,8,10-tetraenal + L-alanine
   note: natural substrates
   ids: MetaCyc RXN-18638; BRENDA BR52692
- no enzyme assigned: (2E,5S,6E,8E,10E)-1-aminododeca-2,6,8,10-tetraen-5-ol = (3Z,5S,6E,8E,10E)-1-aminododeca-3,6,8,10-tetraen-5-ol
   note: natural substrates
   ids: MetaCyc RXN-18637
- no enzyme assigned: N-[(3R)-6-(5,6-dihydropyridin-2-yl)-7-hydroxy-8-[(2E)-1-hydroxybut-2-en-1-yl]-2-oxo-1,5-oxathiocan-3-yl]acetamide + oxidized electron carrier = N-[(3R)-8-[(2E)-but-2-enoyl]-6-(5,6-dihydropyridin-2-yl)-2-oxo-4,8-dihydro-3H-1,5-oxathiocin-3-yl]acetamide + H2O + reduced two electron carrier
   note: natural substrates, generic
   ids: MetaCyc RXN-18630
- no enzyme assigned: N-acetyl-L-cysteine + 2-(3-{3-[(1E)-prop-1-en-1-yl]oxiran-2-yl}oxiran-2-yl)-5,6-dihydropyridine = (2R)-3-{[1-(5,6-dihydropyridin-2-yl)-2-hydroxy-2-{3-[(1E)-prop-1-en-1-yl]oxiran-2-yl}ethyl]sulfanyl}-2-acetamidopropanoate
   note: natural substrates
   ids: MetaCyc RXN-18632
- no enzyme assigned: (1E,3S,4Z)-7-amino-1-{3-[(1E)-prop-1-en-1-yl]oxiran-2-yl}hepta-1,4-dien-3-ol + dioxygen + FADH2 = (1S,2Z)-5-amino-1-(3-{3-[(1E)-prop-1-en-1-yl]oxiran-2-yl}oxiran-2-yl)pent-2-en-1-ol + H2O + FAD + H+
   note: natural substrates
   ids: MetaCyc RXN-18635
- no enzyme assigned: (3Z,5S,6E,8E,10E)-1-aminododeca-3,6,8,10-tetraen-5-ol + dioxygen + FADH2 = (1E,3S,4Z)-7-amino-1-{3-[(1E)-prop-1-en-1-yl]oxiran-2-yl}hepta-1,4-dien-3-ol + H2O + FAD + H+
   note: natural substrates
   ids: MetaCyc RXN-18636
- no enzyme assigned: N-[(3R)-8-[(2E)-but-2-enoyl]-6-(5,6-dihydropyridin-2-yl)-2-oxo-4,8-dihydro-3H-1,5-oxathiocin-3-yl]acetamide = coelimycin P1
   note: natural substrates
   ids: MetaCyc RXN-18629
- no enzyme assigned: (2R)-3-{[1-(5,6-dihydropyridin-2-yl)-2-hydroxy-2-{3-[(1E)-prop-1-en-1-yl]oxiran-2-yl}ethyl]sulfanyl}-2-acetamidopropanoate + H+ = N-[(3R)-6-(5,6-dihydropyridin-2-yl)-7-hydroxy-8-[(2E)-1-hydroxybut-2-en-1-yl]-2-oxo-1,5-oxathiocan-3-yl]acetamide
   note: natural substrates
   ids: MetaCyc RXN-18631
- no enzyme assigned: (1S,2Z)-5-amino-1-(3-{3-[(1E)-prop-1-en-1-yl]oxiran-2-yl}oxiran-2-yl)pent-2-en-1-ol + FAD = 2-(3-{3-[(1E)-prop-1-en-1-yl]oxiran-2-yl}oxiran-2-yl)-5,6-dihydro-1H-pyridin-2-ol + FADH2
   note: natural substrates
   ids: MetaCyc RXN-18634
- no enzyme assigned: 2-(3-{3-[(1E)-prop-1-en-1-yl]oxiran-2-yl}oxiran-2-yl)-5,6-dihydro-1H-pyridin-2-ol = 2-(3-{3-[(1E)-prop-1-en-1-yl]oxiran-2-yl}oxiran-2-yl)-5,6-dihydropyridine + H2O
   note: natural substrates
   ids: MetaCyc RXN-18633
Gene names in square brackets are Swiss-Prot proteins with that EC number.

Pathway: coelimycin P1 biosynthesis (MetaCyc pathway; reactions matched in BKMS-react)